MNXR150219: 2'-deoxyribonucleoside-diphosphate:tryparedoxin-disulfide 2'-oxidoreductase

Reaction: Tryparedoxin (MNXM5967) + Ribonucleoside diphosphate (MNXM735705) = Tryparedoxin disulfide (MNXM5968) + 2'-Deoxyribonucleoside diphosphate (MNXM732587) + H2O (WATER)
Not balanced or not checked.
Compounds:
- Tryparedoxin (MNXM5967; chebi:80649)
- Ribonucleoside diphosphate (MNXM735705; seedM:cpd12378), C5H9O10P2*, charge -2, SMILES [*][C@@H]1O[C@H](COP(=O)([O-])OP(=O)([O-])O)[C@@H](O)[C@H]1O
- Tryparedoxin disulfide (MNXM5968; chebi:80650)
- 2'-Deoxyribonucleoside diphosphate (MNXM732587; seedM:cpd02602), C5H9O9P2*, charge -2, SMILES [*][C@H]1C[C@H](O)[C@@H](COP(=O)([O-])OP(=O)([O-])O)O1
- H2O (WATER; mnx:WATER), H2O, charge 0, SMILES [H]O[H]
EC numbers: 1.17.4.1 (ribonucleoside-diphosphate reductase)

The same reaction in each source database:
- ModelSEED rxn12053 (2'-deoxyribonucleoside-diphosphate:tryparedoxin-disulfide 2'-oxidoreductase; 2'-deoxyribonucleoside-diphosphate:tryparedoxin-disulfide; 2'-oxidoreductase; R08363): H2O + 2'-Deoxyribonucleoside diphosphate + Tryparedoxin disulfide = 2 H+ + Ribonucleoside diphosphate + Tryparedoxin
